A KEGG ortholog group

Name of this ortholog: homologs of the eukaryotic argonaute protein
KEGG ortholog K07578
